Organism: Homo sapiens

Regulation collected from pathway and interaction resources:
FOXP3 (Forkhead box protein P3) regulates transcription of [this gene product] [HTRIdb; PMID 20554955]
Transcription factors without a cited paper, each regulates transcription of [this gene product]: E2F4 [HOCOMOCO, JASPAR, PAZAR, RegNetwork, TRED, DoRothEA confidence A]

Intercellular roles and location: intracellular, intracellular intercellular related, plasma membrane

Target: CIB2
Identifier: O75838
Protein name: Calcium and integrin-binding family member 2